Kinetic measurements of one enzymatic reaction
Lactobacillus leichmannii: ribonucleoside-triphosphate reductase (EC 1.17.4.2).
  forward direction; pH 7.5, 37 °C; concentration(unknown compound) 0.0125 mg/ml, Km(ATP) 4.1e-06 ± 3e-07 M, concentration(1,4-Dithiothreitol) 0.03 M, concentration(ATP) 0.01 M

Reaction: ATP + 1,4-Dithiothreitol <-> H2O + dATP + Oxidized dithiothreitol (SABIO-RK)